The TransMembrane Protein Tmem160 (Tmem160) Family (TC 8.A.184)

Transporter Classification Database family. Class 8: Accessory Factors Involved in Transport; subclass 8.A: Auxiliary transport proteins. 6 transport systems.

8.A.184.1.1  Tmem160 protein of 188 aas and 3 closely packed N-terminal TMSs. Tmem160 is a sexually dimorphic factor contributing to the establishment, but not maintenance, of discrete nerve injury-induced pain behaviors in male mice (Segelcke et al. 2021). The human ortholog shows weak similarity with the N-terminal domain of TC# 1.B.80..2.1 which also seems to have 3 N-terminal TMSs.
Example: Tmem160 of Homo sapiens
Protein: TMEM160 (Q9NX00) - Transmembrane protein 160 - Homo sapiens (Human) - 3 TMS - Membrane / Multi-pass membrane protein

8.A.184.1.2  Tmem160 of 324 aas and 3 TMSs.
Example: Tmem160 of Diacronema lutheri
Protein: KAG8470504.1 - hypothetical protein KFE25_008925 - Diacronema lutheri - 3 TMS

8.A.184.1.3  Tmem160 homolog of 235 aas and 2 or 3 TMSs at the C-terminus of the protein.
Example: Tmem160 of Haliotis rubra
Protein: XP_046579816.1 - uncharacterized protein LOC124287356 - Haliotis rubra - 2 TMS

8.A.184.1.4  Tmem160 homolog of 249 aas and 3 C-terminal TMSs.
Example: Tmem160 of Owenia fusiformis
Protein: CAH1791897.1 - unnamed protein product - Owenia fusiformis - 2 TMS

8.A.184.1.5  Tmem160 of 216 aas and 2 TMSs.
Example: Tmem160 of Coryphaenoides rupestris (roundnose grenadier)
Protein: KAG7266859.1 - hypothetical protein CRUP_026066 - Coryphaenoides rupestris - 2 TMS

8.A.184.1.6  Tmem160 homolog of 258 aas and 2 or 3 TMSs.
Example: Tmem160 of Saccoglossus kowalevskii
Protein: XP_002735211.1 - PREDICTED: uncharacterized protein LOC100369275 - Saccoglossus kowalevskii - 2 TMS